Reaction: PHOSPHO-TORR + TORS-CPLX = PHOSPHO-TORS850 + TORR-CPLX
Not balanced or not checked.
Compounds:
- PHOSPHO-TORR (MNXM680548; seedM:cpd29522)
- TORS-CPLX (MNXM683698; seedM:cpd29596)
- PHOSPHO-TORS850 (MNXM680550; seedM:cpd29524)
- TORR-CPLX (MNXM683696; seedM:cpd29595)

The same reaction in each source database:
- ModelSEED: PHOSPHO-TORS850 + TORR-CPLX = PHOSPHO-TORR + TORS-CPLX

Names: RXN0-6519.c

Source identifiers: ModelSEED rxn28772
MetaNetX MNXR178508
